PDGFR (platelet-derived growth factor receptor)
Signalling relations curated in SPIKE. Organism: Homo sapiens.

- Complex with members: PDGFRA, PDGFRB
- Upstream: PDGF activates (+) PDGFR by physical interaction, acting on PDGFRA [Lei 2010, PMID 19931527] [Lei 2011, PMID 21357737]
- Downstream: PDGFR activates (+) PI3K, acting on PI3K - p85 [Ding 2010, PMID 20606160]
- Downstream: PDGFR activates (+) PLC-gamma by physical interaction [Krawczyk 2011, PMID 21918248]
- Downstream: PDGFR activates (+) GRB2 by physical interaction [Park 2001, PMID 11394873]